Ligand: L-Phenylalanine
Organism: Mus musculus

Receptors in cell-cell communication lists:
1. Gpr139 (Probable G protein-coupled receptor 139): listed by MEBOCOST; metabolite receptor
2. Gpr142 (G protein-coupled receptor 142): listed by MEBOCOST; metabolite receptor; PMID 27322810
3. Slc16a10 (Monocarboxylate transporter 10): listed by MEBOCOST; metabolite transporter
4. Slc43a1 (Large neutral amino acids transporter small subunit 3): listed by MEBOCOST; metabolite transporter
5. Slc43a2 (Large neutral amino acids transporter small subunit 4): listed by MEBOCOST; metabolite transporter
6. Slc7a5 (Large neutral amino acids transporter small subunit 1): listed by MEBOCOST; metabolite transporter; PMID 32377929